Pathway figure: Regulatory effect of traditional Chinese medicines on signaling pathways of process from chronic atrophic gastritis to gastric cancer
Paper: Regulatory effect of traditional Chinese medicines on signaling pathways of process from chronic atrophic gastritis to gastric cancer. Xinnan Liu, et al. Chin Herb Med. 2022 Jan;14(1):5-19. PMC9476726, F8

Caption: Interaction of key factors upstream (A) and downstream (B) in MAPK signaling pathway.
